Reaction: L-fuculose 1-phosphate (MNXM731750) = (S)-lactaldehyde (MNXM732880) + dihydroxyacetone phosphate (MNXM77)
Mass and charge balanced.

The same reaction in each source database:
- BiGG: Dihydroxyacetone phosphate + L-Lactaldehyde = L-Fuculose 1-phosphate
- KEGG: L-Fuculose 1-phosphate <=> Glycerone phosphate + (S)-Lactaldehyde
- MetaCyc: L-fuculose 1-phosphate => (S)-lactaldehyde + glycerone phosphate
- Rhea: L-fuculose 1-phosphate = (S)-lactaldehyde + dihydroxyacetone phosphate
- ModelSEED: L-Fuculose1-phosphate = Glycerone-phosphate + L-Lactaldehyde

Names: L-fuculose 1-phosphate aldolase; L-fuculose-1-phosphate lactaldehyde-lyase; L-Fuculose-1-phosphate lactaldehyde-lyase; L-fuculose-1-phosphate (S)-lactaldehyde-lyase (glycerone-phosphate-forming); L-fuculose-phosphate aldolase; L-fuculose1-phosphatealdolase; R02262; fuculose aldolase; rxn706_p
EC numbers: 4.1.2.17 (L-fuculose-phosphate aldolase)
Source identifiers: BiGG FCLPA, KEGG R02262, MetaCyc FUCPALDOL-RXN, Rhea 12933, ModelSEED rxn01620, ModelSEED rxn31851
MetaNetX MNXR153527
